MNXR154461: 1-4,7,10,13,16,19-Docosahexaenoyl-sn-glycerol-3-phosphate O-acyltransferase (C18:1(9Z)) (CoA Substrate)

Reaction: 1-4,7,10,13,16,19-Docosahexaenoyl-sn-glycerol-3-phosphate (MNXM1091659) + (9Z)-octadecenoyl-CoA (MNXM1364155) = 1-4,7,10,13,16,19-docosahexaenoyl-2-9-octadecenoyl-sn-glycerol-3-phosphate (MNXM1093587) + CoA (MNXM727276)
Not balanced or not checked.
Compounds:
- 1-4,7,10,13,16,19-Docosahexaenoyl-sn-glycerol-3-phosphate (MNXM1091659; biggM:1docos4710131619eg3p)
- (9Z)-octadecenoyl-CoA (MNXM1364155; chebi:57387), C39H64N7O17P3S, charge -4, SMILES CCCCCCCC/C=C\CCCCCCCC(=O)SCCNC(=O)CCNC(=O)[C@H](O)C(C)(C)COP(=O)([O-])OP(=O)([O-])OC[C@H]1O[C@@H](N2C=NC3=C2N=CN=C3N)[C@H](O)[C@@H]1OP(=O)([O-])[O-]
- 1-4,7,10,13,16,19-docosahexaenoyl-2-9-octadecenoyl-sn-glycerol-3-phosphate (MNXM1093587; biggM:pa226n31819Z)
- CoA (MNXM727276; chebi:57287), C21H32N7O16P3S, charge -4, SMILES CC(C)(COP(=O)([O-])OP(=O)([O-])OC[C@H]1O[C@@H](N2C=NC3=C2N=CN=C3N)[C@H](O)[C@@H]1OP(=O)([O-])[O-])[C@@H](O)C(=O)NCCC(=O)NCCS

The same reaction in each source database:
- BiGG AGPATCOA_DHA_OLE_c (1-4,7,10,13,16,19-Docosahexaenoyl-sn-glycerol-3-phosphate O-acyltransferase (C18:1(9Z)) (CoA Substrate)): Coenzyme A + 1-4,7,10,13,16,19-docosahexaenoyl-2-9-octadecenoyl-sn-glycerol-3-phosphate = Octadecenoyl-CoA (n-C18:1CoA) + 1-4,7,10,13,16,19-Docosahexaenoyl-sn-glycerol-3-phosphate
